Left side:
- precorrin-1 [precorrin-1(8−)]: CHEBI:58893; formula C41H38N4O16, charge -8; SMILES C[C@@]1(CC(=O)[O-])/C2=C/c3[nH]c(c(CCC(=O)[O-])c3CC(=O)[O-])Cc3[nH]c(c(CC(=O)[O-])c3CCC(=O)[O-])Cc3[nH]c(c(CC(=O)[O-])c3CCC(=O)[O-])CC(=N2)[C@H]1CCC(=O)[O-]
- S-adenosyl-L-methionine [S-adenosyl-L-methionine zwitterion]: CHEBI:59789; formula C15H23N6O5S, charge 1; SMILES C[S+](CC[C@H]([NH3+])C(=O)[O-])C[C@H]1O[C@@H](n2cnc3c(N)ncnc32)[C@H](O)[C@@H]1O
Right side:
- precorrin-2 [precorrin-2(7−)]: CHEBI:58827; formula C42H41N4O16, charge -7; SMILES C[C@@]1(CC(=O)[O-])/C2=C/c3[nH]c(c(CCC(=O)[O-])c3CC(=O)[O-])Cc3[nH]c(c(CC(=O)[O-])c3CCC(=O)[O-])/C=C3\[NH2+]/C(=C\C(=N2)[C@H]1CCC(=O)[O-])[C@@](C)(CC(=O)[O-])[C@@H]3CCC(=O)[O-]
- S-adenosyl-L-homocysteine [S-adenosyl-L-homocysteine zwitterion]: CHEBI:57856; formula C14H20N6O5S, charge 0; SMILES Nc1ncnc2c1ncn2[C@@H]1O[C@H](CSCC[C@H]([NH3+])C(=O)[O-])[C@@H](O)[C@H]1O
Reaction SMILES (left to right): C[C@@]1(CC(=O)[O-])/C2=C/C3=C(CC(=O)[O-])C(CCC(=O)[O-])=C(CC4=C(CCC(=O)[O-])C(CC(=O)[O-])=C(CC5=C(CCC(=O)[O-])C(CC(=O)[O-])=C(CC(=N2)[C@H]1CCC(=O)[O-])N5)N4)N3.C[S+](CC[C@H]([NH3+])C(=O)[O-])C[C@H]1O[C@@H](N2C=NC3=C2N=CN=C3N)[C@H](O)[C@@H]1O>>C[C@@]1(CC(=O)[O-])/C2=C/C3=C(CC(=O)[O-])C(CCC(=O)[O-])=C(CC4=C(CCC(=O)[O-])C(CC(=O)[O-])=C(/C=C5\[NH2+]/C(=C\C(=N2)[C@H]1CCC(=O)[O-])[C@@](C)(CC(=O)[O-])[C@@H]5CCC(=O)[O-])N4)N3.NC1=NC=NC2=C1N=CN2[C@@H]1O[C@H](CSCC[C@H]([NH3+])C(=O)[O-])[C@@H](O)[C@H]1O
Status: approved, chemically balanced.

Enzymes curated in Swiss-Prot (2 proteins, 2 organisms):
- Methanobacterium ivanovii: cobA, Uroporphyrinogen-III C-methyltransferase (P29564; physiological direction left-to-right; experimental; PMID:1856165)
- Sinorhizobium sp: cobA, Uroporphyrinogen-III C-methyltransferase (P21631; physiological direction left-to-right; experimental; PMID:2546914)

Literature: PMID:11980703, PMID:2407234

These participants make up RHEA:21972: precorrin-1 + S-adenosyl-L-methionine = precorrin-2 + S-adenosyl-L-homocysteine
Cross-references: EcoCyc RXN-8675; MetaCyc RXN-8675; KEGG R07238
Comment: RHEA:21972 part of RHEA:32459
